Organism: Edwardsiella tarda EIB202
Source: RegPrecise 3
Regulator type: Transcription factor
Regulation mode: activator (repressor)
Size: 169 genes in 93 operons
Method: comparative genomics reconstruction; positions are relative to the first gene's start codon

Regulated operons:
- rpoS. Site: TAGTTTGAGCAGGATCGCTGTA at -54 (score 3.5). Genes: rpoS (ETAE_2873): RNA polymerase sigma factor RpoS.
- aaeR. Site: ATCTGTGACGCAAATCACTTTT at -131 (score 4.5). Genes: aaeR (ETAE_3129): LysR-family transcriptional regulator.
- acs. Site: TTACGTGATCGTGCGCGCAAAA at -97 (score 4.4). Genes: acs (ETAE_0188): acetyl-coenzyme A synthetase.
- adhE. Site: TTTCGTGACCTTAATCACAAAA at -265 (score 5). Genes: adhE (ETAE_1508): Alcohol dehydrogenase (EC 1.1.1.1); Acetaldehyde dehydrogenase (EC 1.2.1.10).
- aphA. Sites: TTTTGTGATGAATGTCACGTAT at -150 (score 5); AACATAGATCATGATCACATTA at -98 (score 3.7). Genes: aphA (ETAE_3469): acid phosphatase/phosphotransferase.
- argE. Site: TATTGTATTTTTATTCATAATT at -65 (score 3.9). Genes: argE (ETAE_3483): acetylornithine deacetylase.
- iciA. Site: TAACGTTTTATACATAACAAAA at -48 (score 3.8). Genes: iciA (ETAE_2951): chromosome replication initiation inhibitor protein.
- aroF-tyrA. Site: ATGTACGATATTGTTTACATAT at -117 (score 3.8). Genes: aroF (ETAE_2837): phospho-2-dehydro-3-deoxyheptonate aldolase; tyrA (ETAE_2836): T-protein [includes: chorismate mutase and prephenate dehydrogenase].
- aroH. Site: TATCGTGATCCCCATCACTTCC at -63 (score 4). Genes: aroH (ETAE_1792): phospho-2-dehydro-3-deoxyheptonate aldolase.
- aspA-dcuA. Site: ATCTGTGAGTATTATCACAGAT at -197 (score 4.4). Genes: aspA (ETAE_0311): aspartate ammonia-lyase; dcuA (ETAE_0310): anaerobic C-4-dicarboxylate symporter.
- atpI-atpB-atpE-atpF-atpH-atpA-atpG-atpD-atpC. Site: AATCGTGAAAATATTTAAATTA at -297 (score 3.7). Genes: atpI (ETAE_3526): ATP synthase subunit I; atpB (ETAE_3527): ATP synthase subunit A; atpE (ETAE_3528): ATP synthase subunit C; atpF (ETAE_3529): ATP synthase subunit B; atpH (ETAE_3530): ATP synthase subunit D; atpA (ETAE_3531): ATP synthase subunit A; atpG (ETAE_3532): ATP synthase subunit C; atpD (ETAE_3533): ATP synthase subunit B; atpC (ETAE_3534): ATP synthase epsilon subunit.
- cdd. Site: AAAAGTGATTATTATCACAAAT at -76 (score 4.9). Genes: cdd (ETAE_1162): cytidine deaminase.
- cfa. Site: AATTGTGCGCTATGTCTCACTA at -264 (score 4.2). Genes: cfa (ETAE_1836): cyclopropane fatty acyl phospholipid synthase.
- clpS-clpA. Sites: AAGTTTGAGGCAGTTAACGCAA at -164 (score 3.8); AATTGTGCGGCAGTGCGCTTTT at -144 (score 3.6). Genes: clpS (ETAE_2208): ATP-dependent Clp protease adaptor protein; clpA (ETAE_2207): ATP-dependent CLP protease ATP-binding subunit.
- coaE-yacF-yacG. Site: AAATGTGATCATACAAACGATT at -272 (score 4). Genes: coaE (ETAE_0650): dephospho-CoA kinase; yacF (ETAE_0649): hypothetical protein; yacG (ETAE_0648): zinc-binding protein.
- cydA-cydB-ybgE. Site: TATTGTTATATTTGTTATCTTT at -222 (score 3.6). Genes: cydA (ETAE_2580): cytochrome d terminal oxidase, polypeptide subunit I; cydB (ETAE_2579): cytochrome D ubiquinol oxidase subunit II; ybgE (ETAE_2578): hypothetical protein.
- cytR. Sites: AAGTGCGATCGGGATCGAAAAA at -258 (score 4.2); ATATGTGATCATATACTCATCG at -175 (score 3.6). Genes: cytR (ETAE_3434): transcriptional repressor.
- dctA. Site: TTATGCGTTTCAGCTCATAGAA at -155 (score 3.6). Genes: dctA (ETAE_3379): C4-dicarboxylate transport protein.
- deaD. Site: TAATTTGAGCCGGTTCACACTT at -96 (score 4.8). Genes: deaD (ETAE_0411): ATP-independent RNA helicase.
- epd-pgk. Site: AATTGTGATGCAATGCACGTTT at -233 (score 4.9). Genes: epd (ETAE_2958): D-erythrose 4-phosphate dehydrogenase; pgk (ETAE_2957): phosphoglycerate kinase.
- CKO_01286. Site: TTATGTGAGTGCTATCACAATA at -70 (score 5). Genes: CKO_01286 (ETAE_1900): hypothetical protein.
- fbp. Site: TGCATTGATTTAGTTCACATTC at -150 (score 3.9). Genes: fbp (ETAE_0381): fructose-1,6-bisphosphatase.
- fixA-fixB-fixC-fixX-yaaU. Site: ATTGGTGATCTATGTATTATTT at -258 (score 3.7). Genes: fixA (ETAE_2666): electron transfer flavoprotein, beta subunit; fixB (ETAE_2667): electron transfer flavoprotein, alpha subunit; fixC (ETAE_2668): oxidoreductase; fixX (ETAE_2669): ferredoxin-like protein; yaaU (ETAE_2670): transport protein.
- flhD-flhC. Site: CGTTATGCTCCATTTCACATTA at -122 (score 4). Genes: flhD (ETAE_1336): DNA-binding transcriptional dual regulator with FlhC; flhC (ETAE_1337): DNA-binding transcriptional dual regulator with FlhD.
- fruB-fruK-fruA. Site: AAATGTGCTGAAGGTCTAAAAT at -199 (score 4.1). Genes: fruB (ETAE_2303): PTS system, fructose-specific IIA/FPr component; fruK (ETAE_2302): 1-phosphofructokinase; fruA (ETAE_2301): PTS system, fructose-specific IIBC component.
- fucA-fucO. Site: AGTCTTGATGACGGTCACAAAA at -175 (score 4.2). Genes: fucA (ETAE_0293): L-fuculose phosphate aldolase; fucO (ETAE_0294): L-1,2-propanediol oxidoreductase.
- fxsA. Site: ATCTGTGATAATACTCACAGAT at -189 (score 4.6). Genes: fxsA (ETAE_0312): suppressor of F plamsid exlusion of phage T7.
- galE2-galT-galK-galM. Site: TAGTGTAAGCGATACCACAAAC at -195 (score 3.7). Genes: galE2 (ETAE_2564): UDP-galactose-4-epimerase; galT (ETAE_2565): galactose-1-phosphate uridylyltransferase; galK (ETAE_2566): galactokinase; galM (ETAE_2567): aldose 1-epimerase.
- galP. Sites: CAAAGTGAAAACGATTACATTT at -275 (score 3.7); TTATGTGATCATGCGCACTTTA at -61 (score 4.5). Genes: galP (ETAE_2966): sugar transporter.
- gapA-yeaD. Site: TTTTGTGATGAGCATCACAAAC at -227 (score 5.1). Genes: gapA (ETAE_1483): glyceraldehyde-3-phosphate dehydrogenase; yeaD (ETAE_1482): Aldose 1-epimerase.
- glnA-glnL-glnG. Site: GTTTGTGATCCTATTCACGATG at -267 (score 4.2). Genes: glnA (ETAE_3493): glutamine synthetase; glnL (ETAE_3494): nitrogen regulation protein NR(II); glnG (ETAE_3495): nitrogen regulation protein NR(I).
- glpA-glpB-glpC. Sites: TACTGTGAGAGATCGCTCATAT at -247 (score 4); TAGAGTGATTTTGATCACATTG at -142 (score 4.8). Genes: glpA (ETAE_3115): sn-glycerol-3-phosphate dehydrogenase subunit A; glpB (ETAE_3114): Glycerol-3-phosphate dehydrogenase subunit B; glpC (ETAE_3113): anaerobic glycerol-3-phosphate dehydrogenase subunit C.
- glpD. Site: TTGTGTTATCCGCATCGCGTAA at -124 (score 4.3). Genes: glpD (ETAE_3312): glycerol-3-phosphate dehydrogenase.
- glpF-glpK-glpX. Site: TTTTTTGACGACACACACACAT at -139 (score 3.9). Genes: glpF (ETAE_3441): facilitator for glycerol uptake; glpK (ETAE_3442): glycerol kinase; glpX (ETAE_3443): fructose 1,6-bisphosphatase II.
- glpT-glpQ. Site: ATATGAGCGATCTCTCACAGTA at -200 (score 3.7). Genes: glpT (ETAE_3116): glycerol-3-phosphate transporter; glpQ (ETAE_3117): glycerophosphoryl diester phosphodiesterase.
- gltS. Site: TTTAATGATCTGCGCCACAAAA at -199 (score 4). Genes: gltS (ETAE_0026): sodium/glutamate symporter.
- gntK-gntU. Site: AACTGCGAGTAGCATCACAGTT at -142 (score 3.9). Genes: gntK (ETAE_0135): gluconate kinase 1; gntU (ETAE_0134): Low-affinity gluconate transporter (Gluconate permease).
- gltB-gltD. Site: AACTGTGATGCAGCCCACATTT at -278 (score 4.9). Genes: gltB (ETAE_0527): glutamate synthase, large subunit; gltD (ETAE_0526): glutamate synthase, small subunit.
- hemC-hemD-hemX-hemY. Site: AAACGTGATCAATTTAACACCT at -205 (score 4.2). Genes: hemC (ETAE_0118): porphobilinogen deaminase; hemD (ETAE_0117): uroporphyrinogen-III synthase; hemX (ETAE_0116): uroporphyrinogen III methylase; hemY (ETAE_0115): HemY protein.
- lpp. Site: TTGTGTAATACTTGTAACGCTA at -55 (score 3.6). Genes: lpp (ETAE_1852): major outer membrane lipoprotein.
- lrhA. Site: TAACGTGATCTTTATCTGTCTT at -275 (score 3.7). Genes: lrhA (ETAE_2386): transcriptional regulator, LysR family.
- malP-malQ. Site: TAGCGCGGTCCCGATCACACTT at -146 (score 3.7). Genes: malP (ETAE_3304): maltodextrin phosphorylase; malQ (ETAE_3305): 4-alpha-glucanotransferase.
- malT. Site: AAATGTGATCAGCCGCAATTTC at -212 (score 3.8). Genes: malT (ETAE_3303): transcriptional regulator MalT.
- manX-manY-manZ-yobD. Site: ATTAACGATGGGCGTCACATAA at -267 (score 3.9). Genes: manX (ETAE_1559): PTS enzyme IIAB, mannose-specific; manY (ETAE_1558): PTS system, mannose/fructose/sorbose family, IIC subunit; manZ (ETAE_1557): PTS enzyme IID, mannose-specific; yobD (ETAE_1556): hypothetical protein.
- mltA. Site: TTTTTTGACAAACATCACCGAT at -175 (score 4.2). Genes: mltA (ETAE_0715): membrane-bound lytic murein transglycosylase A.
- nagB-nagA-nagC-nagD. Site: ATTTGTGATAACTATCACCAAT at -190 (score 5). Genes: nagB (ETAE_2617): Glucosamine-6-phosphate deaminase (EC 3.5.99.6); nagA (ETAE_2618): N-acetylglucosamine-6-phosphate deacetylase (EC 3.5.1.25); nagC (ETAE_2619): N-acetylglucosamine-6P-responsive transcriptional repressor NagC, ROK family; nagD (ETAE_2621): Phosphatase NagD predicted to act in N-acetylglucosamine utilization subsystem.
- nagE. Site: ATTGGTGATAGTTATCACAAAT at -157 (score 4.8). Genes: nagE (ETAE_2616): PTS system, N-acetylglucosamine-specific IIA component (EC 2.7.1.69) / PTS system, N-acetylglucosamine-specific IIB component (EC 2.7.1.69) / PTS system, N-acetylglucosamine-specific IIC component (EC 2.7.1.69).
- nanA-nanT-yhcI-yhcH. Site: TTTAGTGAACTAGATCGCACAA at -141 (score 4.5). Genes: nanA (ETAE_1381): N-acetylneuraminate lyase (EC 4.1.3.3); nanT (ETAE_1382): Sialic acid transporter (permease) NanT; yhcI (ETAE_1383): N-acetylmannosamine kinase (EC 2.7.1.60); yhcH (ETAE_1384): Putative sugar isomerase involved in processing of exogenous sialic acid.
- ndh. Site: TTATTTGATTTGAATCAATTTT at -166 (score 4.3). Genes: ndh (ETAE_2070): NADH dehydrogenase (EC 1.6.99.3).
- nudE. Site: AAATATGAGCATCTGCGCACAA at -116 (score 3.6). Genes: nudE (ETAE_3268): ADP compounds hydrolase NudE (EC 3.6.1.-).
- nupC2. Site: TGATGTGATATGCATCACTTTT at -232 (score 4.9). Genes: nupC2 (ETAE_0482): Na+ dependent nucleoside transporter.
- ompA. Site: TTTGGTGAGCATAATCACATCG at -196 (score 3.7). Genes: ompA (ETAE_1267): outer membrane protein A.
- ompW. Site: CTGATTGATGTCTATCAAATTT at -161 (score 3.9). Genes: ompW (ETAE_1528): outer membrane protein W.
- pck. Site: TTTTTTGATGACTATCTCGGTT at -82 (score 3.9). Genes: pck (ETAE_3277): Phosphoenolpyruvate carboxykinase [ATP] (EC 4.1.1.49).
- pldB-yigL. Site: CGGTGTGATAATCCTCAAACTT at -217 (score 3.9). Genes: pldB (ETAE_3343): Lysophospholipase L2 (EC 3.1.1.5); yigL (ETAE_3342): Hydrolase (HAD superfamily).
- rnk. Site: ATTTGTGAGCCAGCTCTCTTTT at -145 (score 4.4). Genes: rnk (ETAE_0492): Regulator of nucleoside diphosphate kinase.
- sdhC-sdhD-sdhA-sdhB. Site: ATGCGTGACCGTTGTCACTGTT at -261 (score 3.7). Genes: sdhC (ETAE_2588): Succinate dehydrogenase cytochrome b-556 subunit; sdhD (ETAE_2587): Succinate dehydrogenase hydrophobic membrane anchor protein; sdhA (ETAE_2586): Succinate dehydrogenase flavoprotein subunit (EC 1.3.99.1); sdhB (ETAE_2585): Succinate dehydrogenase iron-sulfur protein (EC 1.3.99.1).
- spr. Site: AAGTGTGTTCTGCTGCACAATT at -131 (score 4.4). Genes: spr (ETAE_2298): predicted peptidase, outer membrane lipoprotein.
- CKO_00488. Site: TTTCGTGATAGCGCTATCATTT at -210 (score 4.3). Genes: CKO_00488 (ETAE_3025): LacI-family transcriptional regulator.
- talB. Site: ATTTGTTAGCGCTTTCGCCTTT at -129 (score 4). Genes: talB (ETAE_0570): transaldolase B.
- tdk. Site: AACTGTTAGGTCGATCACTTAT at -206 (score 4). Genes: tdk (ETAE_1506): Thymidine kinase (EC 2.7.1.21).
- tsx. Site: TAATTTGATGAGAATCTCAATT at -245 (score 4.6). Genes: tsx (ETAE_2935): Nucleoside-specific channel-forming protein Tsx precursor.
- udp. Site: TATTGTGAAAATAATCACAGTT at -148 (score 4.7). Genes: udp (ETAE_0143): Uridine phosphorylase (EC 2.4.2.3).
- ushA. Site: TTAGGTGAGTCACGTCACAATA at -139 (score 4.4). Genes: ushA (ETAE_1034): UDP-sugar hydrolase (EC 3.6.1.45); 5'-nucleotidase (EC 3.1.3.5).
- uxaC-uxaB. Site: AAGGTTGAGAGCTATCACAAAA at -228 (score 3.8). Genes: uxaC (ETAE_0436): Uronate isomerase (EC 5.3.1.12); uxaB (ETAE_0437): Altronate oxidoreductase (EC 1.1.1.58).
- uxuA. Site: AATCGTGAGGCGGATCAACCAA at -188 (score 4.2). Genes: uxuA (ETAE_2289): Mannonate dehydratase (EC 4.2.1.8).
- ybiT. Site: TAATGTGAACAAAATCACGTTA at -40 (score 4.8). Genes: ybiT (ETAE_2518): ABC transporter ATP-binding protein.
- ycdZ. Sites: AAGTGTGATTGATGTCACTTTG at -124 (score 4.3); CGGTGTGATGTCCATCAATGAA at -72 (score 3.6). Genes: ycdZ (ETAE_2360): hypothetical protein.
- msrB-b1777. Site: GTTTGTGATGCTCATCACAAAA at -91 (score 4.9). Genes: msrB (ETAE_1484): methionine sulfoxide reductase B; b1777 (ETAE_1485): conserved hypothetical protein.
- yecF. Site: TTTTGTGATATACTCCGCTATC at -110 (score 3.8). Genes: yecF (ETAE_2046): hypothetical protein.
- yfbV. Site: TTTTTTAACTCTTATCGAATAA at -34 (score 3.6). Genes: yfbV (ETAE_2396): putative cytoplasmic protein.
- raiA. Site: ATCCGTGATTTTCCTCTCACAC at -82 (score 3.8). Genes: raiA (ETAE_2834): stationary phase translation inhibitor and ribosome stability factor.
- ygbI. Site: AACCGTGTTTATCCTCACAAAT at -132 (score 3.9). Genes: ygbI (ETAE_1921): Hypothetical transcriptional regulator ygbI.
- ygbJ-ygbK. Site: ATTTGTGAGGATAAACACGGTT at -93 (score 3.9). Genes: ygbJ (ETAE_1922): D-beta-hydroxybutyrate dehydrogenase (EC 1.1.1.30); ygbK (ETAE_1923): hypothetical protein.
- uraA1. Site: TTTTGTGGCGCAGATCATTAAA at -56 (score 3.7). Genes: uraA1 (ETAE_0025): Xanthine permease.
- yicG. Site: AAAACTAATCTATATCAAATAT at -180 (score 3.8). Genes: yicG (ETAE_0032): Putative inner membrane protein.
- yifB. Site: TATTGTTAATGTGTTAATAATT at -128 (score 3.7). Genes: yifB (ETAE_0086): magnesium chelatase family protein.
- mlc. Site: ATTTGTGCACTTAATCACATAA at -113 (score 4.8). Genes: mlc (ETAE_1713): ROK family transcriptional regulatory protein.
- yohJ-yohK. Site: TGATGTGATCAGTAGCACATTT at -68 (score 4.9). Genes: yohJ (ETAE_1164): LrgA family protein; yohK (ETAE_1163): LrgB family protein.
- rpiA. Site: TTTTGTTATGTATAAAACGTTA at -276 (score 4). Genes: rpiA (ETAE_2950): Ribose 5-phosphate isomerase A (EC 5.3.1.6).
- yrdA. Site: TCCTGTGATGTTGTTCACATGT at -235 (score 4.1). Genes: yrdA (ETAE_3192): carbonic anhydrase, family 3.
- guaB-guaA. Site: TCATGTGACCTAGATCAAACTT at -175 (score 4.7). Genes: guaB (ETAE_2787): inosine-5'-monophosphate dehydrogenase; guaA (ETAE_2786): bifunctional GMP synthase/glutamine amidotransferase protein.
- pdhR-aceE-aceF. Site: TTTCATGATTTACATCAATAGT at -143 (score 3.2). Genes: pdhR (ETAE_0658): Transcriptional repressor for pyruvate dehydrogenase complex; aceE (ETAE_0659): Pyruvate dehydrogenase E1 component (EC 1.2.4.1); aceF (ETAE_0660): Dihydrolipoamide acetyltransferase component of pyruvate dehydrogenase complex (EC 2.3.1.12).
- argC-argB-argG-argH. Site: AATTATGAATAAAAATACAATA at -160 (score 3.4). Genes: argC (ETAE_3482): N-acetyl-gamma-glutamyl-phosphate reductase (EC 1.2.1.38); argB (ETAE_3481): Acetylglutamate kinase (EC 2.7.2.8); argG (ETAE_3480): Argininosuccinate synthase (EC 6.3.4.5); argH (ETAE_3479): Argininosuccinate lyase (EC 4.3.2.1).
- aroA. Site: TATAGTGACAGCGCTCAATAAA at -104 (score 3.8). Genes: aroA (ETAE_2177): 5-Enolpyruvylshikimate-3-phosphate synthase (EC 2.5.1.19).
- hupB. Site: AATAGTGATATATCGCAAAATA at -221 (score 4.4). Genes: hupB (ETAE_0995): HU, DNA-binding transcriptional regulator, beta subunit.
- gadB-gadC. Site: TAGCGTTATTTTTCTCATCATT at -186 (score 3.7). Genes: gadB (ETAE_2868): Glutamate decarboxylase (EC 4.1.1.15); gadC (ETAE_2867): predicted glutamate:gamma-aminobutyric acid antiporter.
- cyaA. Site: AGGTGTTAAATTGATCACGTTT at -119 (score 4). Genes: cyaA (ETAE_0119): Adenylate cyclase (EC 4.6.1.1).
- tnaC-tnaA-tnaB. Site: ACGCGTGAATTCCATCACAATT at -231 (score 4.1). Genes: tnaC (ETAE_0844): tryptophanase leader peptide; tnaA (ETAE_0843): Tryptophanase (EC 4.1.99.1); tnaB (ETAE_0842): Low affinity tryptophan permease.
- ulaA-ulaB-ulaC-ulaD-ulaE-ulaF. Site: AGTTGAGATCATAATCACAAAT at -138 (score 4.5). Genes: ulaA (ETAE_3292): Ascorbate-specific PTS system, EIIC component; ulaB (ETAE_3293): Ascorbate-specific PTS system, EIIB component (EC 2.7.1.69); ulaC (ETAE_3294): Ascorbate-specific PTS system, EIIA component (EC 2.7.1.-); ulaD (ETAE_3295): 3-keto-L-gulonate-6-phosphate decarboxylase UlaD (EC 4.1.1.85) (L-ascorbate utilization protein D); ulaE (ETAE_3296): L-ribulose-5-phosphate 3-epimerase UlaE (EC 5.1.3.22) (L-ascorbate utilization protein E); ulaF (ETAE_3297): L-ribulose-5-phosphate 4-epimerase UlaF (EC 5.1.3.4) (L-ascorbate utilization protein F).
- dcuB. Site: ATACTTTATTCAGATCAATTTT at -194 (score 3.6). Genes: dcuB (ETAE_2844): C4-dicarboxylate transporter DcuB.
- hupA. Site: AAACGTGATTTAACACCTGATT at -182 (score 3.3). Genes: hupA (ETAE_0183): DNA-binding protein HU-alpha (HU-2).
- ugpB-ugpA-ugpE-ugpC-ugpQ. Site: CAATATGTTGTTTATCACTCAA at -63 (score 3.4). Genes: ugpB (ETAE_3321): Glycerol-3-phosphate ABC transporter, periplasmic glycerol-3-phosphate-binding protein (TC 3.A.1.1.3); ugpA (ETAE_3320): SN-glycerol-3-phosphate transport system permease protein UgpA (TC 3.A.1.1.3); ugpE (ETAE_3319): SN-glycerol-3-phosphate transport system permease protein UgpE (TC 3.A.1.1.3); ugpC (ETAE_3318): SN-glycerol-3-phosphate transport ATP-binding protein UgpC (TC 3.A.1.1.3); ugpQ (ETAE_3317): Glycerophosphoryl diester phosphodiesterase (EC 3.1.4.46).

Regulon: Crp regulon
Biological process: Carbon catabolism
Effector: Cyclic 3',5'-AMP
Regulator family: CRP
Regulator locus tag: ETAE_3299
Regulog: Crp - Enterobacteriales
